A drug

Properties
- Formula: C6562H10124N1760O2036S40
- Exact mass: 147437.1599
- Mol weight: 147527.84
- Type: Peptide Monoclonal antibody
- Sequence: (Heavy chain) QVQLQESGPG LVKPSETLSV TCSVSGDSMN NYYWTWIRQS PGKGLEWIGY ISDRESATYN PSLNSRVVIS RDTSKNQLSL KLNSVTPADT AVYYCATARR GQRIYGVVSF GEFFYYYSMD VWGKGTTVTV SSASTKGPSV FPLAPSSKST SGGTAALGCL VKDYFPEPVT VSWNSGALTS GVHTFPAVLQ SSGLYSLSSV VTVPSSSLGT QTYICNVNHK PSNTKVDKKV EPKSCDKTHT CPPCPAPELL GGPSVFLFPP KPKDTLMISR TPEVTCVVVD VSHEDPEVKF NWYVDGVEVH NAKTKPREEQ YNSTYRVVSV LTVLHQDWLN GKEYKCKVSN KALPAPIEKT ISKAKGQPRE PQVYTLPPSR DELTKNQVSL TCLVKGFYPS DIAVEWESNG QPENNYKTTP PVLDSDGSFF LYSKLTVDKS RWQQGNVFSC SVLHEALHSH YTQKSLSLSP G (Light chain) SYVRPLSVAL GETARISCGR QALGSRAVQW YQHRPGQAPI LLIYNNQDRP SGIPERFSGT PDINFGTRAT LTISGVEAGD EADYYCHMWD SRSGFSWSFG GATRLTVLGQ PKAAPSVTLF PPSSEELQAN KATLVCLISD FYPGAVTVAW KADSSPVKAG VETTTPSKQS NNKYAASSYL SLTPEQWKSH RSYSCQVTHE GSTVEKTVAP TECS (Disulfide bridge: H22-H95, H159-H215, H235-L213, H241-H'241, H244-H'244, H276-H336, H382-H440, H'22-H'95, H'159-H'215, H'235-L'213, H'276-H'336, H'382-H'440, L18-L86, L136-L195, L'18-L'86, L'136-L'195)

Efficacy
- Antiviral

Targets
- HIV-1 gp120

Pathways of the targets
- Viral genome structure (ko03230)
- Viral life cycle - HIV-1 (ko03250)
- Virion - Human immunodeficiency virus (ko03260)
- Viral protein interaction with cytokine and cytokine receptor (ko04061)
- Human immunodeficiency virus 1 infection (ko05170)

Name of this drug: Zinlirvimab (USAN/INN)
KEGG drug D12626

Classification
- Antimicrobials > Antivirals > Entry, fusion or uncoating inhibitor > HIV gp41/gp120

Comment
- Treatment of HIV infection

Cross-references
- CAS: 2417213-75-1
- PubChem: 497621039
